Heme O biosynthesis in Shewanella amazonensis (strain ATCC BAA-1098 / SB2B)

Class: Porphyrin-containing compound metabolism

Sub-pathway: heme O from protoheme
Step 1 of 1: Protoheme IX farnesyltransferase, gene cyoE (Sama_3491), UniProt A1SBD7, EC 2.5.1.141
  heme b + (2E,6E)-farnesyl diphosphate + H2O = Fe(II)-heme o + diphosphate [RHEA:28070]
  Location: Cell inner membrane; Multi-pass membrane protein
  Evidence for the pathway: by sequence model
